stearic acid
Mus musculus, Comparative Toxicogenomics Database, MeSH C031183

Stearic acid results in decreased expression of mRNA:
- Adipoq, Gpx1, Sod2 (PMID 17374693)

Stearic acid results in increased expression of mRNA:
- Ccl2, Il6, Serpine1 (PMID 17374693)

Stearic acid results in decreased expression of protein:
- Foxo1 (PMID 17374693)

Interactions in context:
- Resveratrol inhibits the reaction [stearic acid results in decreased expression of ADIPOQ mRNA] (PMID 17374693)
- [stearic acid co-treated with Lipopolysaccharides] affects the expression of BECN1 protein (PMID 33810233)
- Resveratrol inhibits the reaction [stearic acid results in increased expression of CCL2 mRNA] (PMID 17374693)
- Resveratrol inhibits the reaction [stearic acid results in decreased expression of FOXO1 protein] (PMID 17374693)
- Resveratrol inhibits the reaction [stearic acid results in decreased expression of GPX1 mRNA] (PMID 17374693)
- Resveratrol inhibits the reaction [stearic acid results in increased expression of IL6 mRNA] (PMID 17374693)
- [1-Methyl-3-isobutylxanthine co-treated with butylbenzyl phthalate co-treated with INS protein] results in increased abundance of stearic acid analog (PMID 26820058)
- [1-Methyl-3-isobutylxanthine co-treated with Dexamethasone co-treated with INS protein] results in increased abundance of stearic acid analog (PMID 26820058)
- [stearic acid co-treated with Lipopolysaccharides] affects the expression of MAP1LC3B protein (PMID 33810233)
- [lupeol binds to stearic acid] inhibits the reaction [[Ethanol co-treated with Hydrochloric Acid] results in increased expression of MPO protein] (PMID 32006539)
- Resveratrol inhibits the reaction [stearic acid results in increased expression of SERPINE1 mRNA] (PMID 17374693)
- [stearic acid co-treated with Lipopolysaccharides] affects the expression of SIRT2 protein (PMID 33810233)
- Resveratrol inhibits the reaction [stearic acid results in decreased expression of SOD2 mRNA] (PMID 17374693)
- [stearic acid co-treated with Lipopolysaccharides] results in increased expression of SQSTM1 protein (PMID 33810233)
- stearic acid promotes the reaction [Lipopolysaccharides results in increased expression of TNF mRNA] (PMID 33810233)
- [stearic acid co-treated with Lipopolysaccharides] affects the acylation of TUBA1B protein (PMID 33810233)

Effects on cell and tissue processes:
- 3-(1-azepanylsulfonyl)-N-(3-bromphenyl)benzamide inhibits the reaction [[stearic acid co-treated with Lipopolysaccharides] affects autophagosome assembly], in RAW 264.7 Cells (PMID 33810233)
- [stearic acid co-treated with Lipopolysaccharides] affects autophagosome assembly, in RAW 264.7 Cells (PMID 33810233)
- [bisphenol S affects fatty acid biosynthetic process] which results in increased abundance of stearic acid, in Liver (PMID 30145421)
- [bisphenol S affects fatty acid metabolic process] which results in decreased abundance of stearic acid, in Placenta (PMID 32071231)
- [[morin results in decreased T-helper 17 cell lineage commitment] which affects fatty acid metabolic process] which results in decreased abundance of stearic acid, in T-Lymphocytes, Cells, Cultured (PMID 36121554)
- [lupeol binds to stearic acid] inhibits the reaction [[Ethanol co-treated with Hydrochloric Acid] results in increased glutathione metabolic process], in Gastric Mucosa (PMID 32006539)
- [lupeol binds to stearic acid] inhibits the reaction [[[Ethanol co-treated with Hydrochloric Acid] results in increased glutathione metabolic process] which results in decreased abundance of Glutathione], in Gastric Mucosa (PMID 32006539)
- [stearic acid co-treated with Lipopolysaccharides] affects inflammatory response, in RAW 264.7 Cells (PMID 33810233)
- [lupeol binds to stearic acid] inhibits the reaction [[Ethanol co-treated with Hydrochloric Acid] results in increased lipid oxidation], in Gastric Mucosa (PMID 32006539)
- [lupeol binds to stearic acid] inhibits the reaction [[[Ethanol co-treated with Hydrochloric Acid] results in increased lipid oxidation] which results in increased abundance of Lipid Peroxides], in Gastric Mucosa (PMID 32006539)
- [Diethylhexyl Phthalate results in increased long-chain fatty acid biosynthetic process] which results in increased abundance of stearic acid, in Heart (PMID 30284816)
- [[Cadmium Chloride results in increased abundance of Cadmium] which affects mitochondrial membrane] which results in decreased abundance of stearic acid, in Insulin-Secreting Cells, Cells, Cultured, Mitochondrial Membranes (PMID 33038468)
- [[lead nitrate results in increased abundance of Lead] which affects mitochondrial membrane] which results in decreased abundance of stearic acid, in Insulin-Secreting Cells, Cells, Cultured, Mitochondrial Membranes (PMID 33038468)
- [[Mercuric Chloride results in increased abundance of Mercury] which affects mitochondrial membrane] which results in decreased abundance of stearic acid, in Insulin-Secreting Cells, Cells, Cultured, Mitochondrial Membranes (PMID 33038468)
- [[molybdenum trioxide results in increased abundance of Molybdenum] which affects mitochondrial membrane] which results in decreased abundance of stearic acid, in Insulin-Secreting Cells, Cells, Cultured, Mitochondrial Membranes (PMID 33038468)
- [lupeol binds to stearic acid] inhibits the reaction [Indomethacin results in increased negative regulation of prostaglandin biosynthetic process], in Gastric Mucosa (PMID 32006539)
- [lupeol binds to stearic acid] inhibits the reaction [[Indomethacin results in increased negative regulation of prostaglandin biosynthetic process] which results in decreased abundance of Dinoprostone], in Gastric Mucosa (PMID 32006539)
- [diosbulbin B results in increased response to chemical] which affects the abundance of stearic acid, in Plasma (PMID 32148032)
- [diosbulbin B results in increased response to chemical] which results in decreased abundance of stearic acid, in Liver (PMID 32148032)
- [Ethylmaleimide results in decreased response to organic substance] results in decreased susceptibility to [lupeol binds to stearic acid], in Gastric Mucosa (PMID 32006539)
- [Indomethacin results in decreased response to organic substance] results in decreased susceptibility to [lupeol binds to stearic acid], in Gastric Mucosa (PMID 32006539)
- [NG-Nitroarginine Methyl Ester results in decreased response to organic substance] results in decreased susceptibility to [lupeol binds to stearic acid], in Gastric Mucosa (PMID 32006539)
- [Yohimbine results in decreased response to organic substance] results in decreased susceptibility to [lupeol binds to stearic acid], in Gastric Mucosa (PMID 32006539)
- [morin results in decreased T-helper 17 cell lineage commitment] which results in decreased abundance of stearic acid, in T-Lymphocytes, Cells, Cultured (PMID 36121554)
